RHEA:50904: L-glutaminyl-[histone H2A] + S-adenosyl-L-methionine = N(5)-methyl-L-glutaminyl-[histone H2A] + S-adenosyl-L-homocysteine + H(+)

Participants:
- L-glutaminyl-[histone H2A]: GENERIC:12837; reactive part L-glutamine residue (CHEBI:30011)
- S-adenosyl-L-methionine [S-adenosyl-L-methionine zwitterion]: CHEBI:59789; formula C15H23N6O5S, charge 1; SMILES C[S+](CC[C@H]([NH3+])C(=O)[O-])C[C@H]1O[C@@H](n2cnc3c(N)ncnc32)[C@H](O)[C@@H]1O
- N(5)-methyl-L-glutaminyl-[histone H2A]: GENERIC:12839; reactive part N(5)-methyl-L-glutamine residue (CHEBI:61891)
- S-adenosyl-L-homocysteine [S-adenosyl-L-homocysteine zwitterion]: CHEBI:57856; formula C14H20N6O5S, charge 0; SMILES Nc1ncnc2c1ncn2[C@@H]1O[C@H](CSCC[C@H]([NH3+])C(=O)[O-])[C@@H](O)[C@H]1O
- H(+) [hydron]: CHEBI:15378; formula H, charge 1; SMILES [H+]
Reaction SMILES (left to right): *N[C@@H](CCC(N)=O)C(*)=O.C[S+](CC[C@H]([NH3+])C(=O)[O-])C[C@H]1O[C@@H](N2C=NC3=C2N=CN=C3N)[C@H](O)[C@@H]1O>>*N[C@@H](CCC(=O)NC)C(*)=O.NC1=NC=NC2=C1N=CN2[C@@H]1O[C@H](CSCC[C@H]([NH3+])C(=O)[O-])[C@@H](O)[C@H]1O.[H+]
Status: approved, chemically balanced.
Gene Ontology function: GO:0036009 protein-glutamine N-methyltransferase activity
Specific form of: L-glutaminyl-[protein] + S-adenosyl-L-methionine = N(5)-methyl-L-glutaminyl-[protein] + S-adenosyl-L-homocysteine + H(+) (RHEA:57452)
General form of 1 reaction(s):
- L-glutamine(104)-[histone H2A] + S-adenosyl-L-methionine = N(5)-methyl-L-glutamine(104)-[histone H2A] + S-adenosyl-L-homocysteine + H(+) (RHEA:43228)

Enzymes curated in Swiss-Prot (22 proteins, 20 organisms):
- Homo sapiens (Human): FBL, rRNA 2'-O-methyltransferase fibrillarin (P22087; experimental; PMID:24352239)
- Saccharomyces cerevisiae (strain ATCC 204508 / S288c) (Baker's yeast): NOP1, rRNA 2'-O-methyltransferase fibrillarin (P15646; experimental; PMID:24352239)
- Arabidopsis thaliana (Mouse-ear cress): FIB2, rRNA 2'-O-methyltransferase fibrillarin 2 (Q94AH9; by similarity); FIB1, rRNA 2'-O-methyltransferase fibrillarin 1 (Q9FEF8; by similarity); FIB3, Putative rRNA 2'-O-methyltransferase fibrillarin 3 (Q9FHB3)
- Badhamia polycephala (Many-headed slime mold) (Physarum polycephalum): rRNA/tRNA 2'-O-methyltransferase fibrillarin (P22508)
- Caenorhabditis elegans: fib-1, rRNA 2'-O-methyltransferase fibrillarin (Q22053; by similarity)
- Candida glabrata (strain ATCC 2001 / BCRC 20586 / JCM 3761 / NBRC 0622 / NRRL Y-65 / CBS 138) (Yeast) (Nakaseomyces glabratus): NOP1, rRNA 2'-O-methyltransferase fibrillarin (Q6FN88)
- Debaryomyces hansenii (strain ATCC 36239 / CBS 767 / BCRC 21394 / JCM 1990 / NBRC 0083 / IGC 2968) (Yeast) (Torulaspora hansenii): NOP1, rRNA 2'-O-methyltransferase fibrillarin (Q6BQ34)
- Dictyostelium discoideum (Social amoeba): fbl, rRNA 2'-O-methyltransferase fibrillarin (Q55CW0)
- Drosophila erecta (Fruit fly): Fib, rRNA 2'-O-methyltransferase fibrillarin (Q8I1F4)
- Drosophila melanogaster (Fruit fly): Fib, rRNA 2'-O-methyltransferase fibrillarin (Q9W1V3)
- Encephalitozoon cuniculi (strain GB-M1) (Microsporidian parasite): NOP1, rRNA 2'-O-methyltransferase fibrillarin (Q8SR42)
- Eremothecium gossypii (strain ATCC 10895 / CBS 109.51 / FGSC 9923 / NRRL Y-1056) (Yeast) (Ashbya gossypii): NOP1, rRNA 2'-O-methyltransferase fibrillarin (Q756P0)
- Giardia intestinalis (Giardia lamblia): rRNA 2'-O-methyltransferase fibrillarin (Q24957)
- Leishmania major: rRNA 2'-O-methyltransferase fibrillarin (P35549)
- Mus musculus (Mouse): Fbl, rRNA 2'-O-methyltransferase fibrillarin (P35550; by similarity)
- Neurospora crassa (strain ATCC 24698 / 74-OR23-1A / CBS 708.71 / DSM 1257 / FGSC 987): nop-1, rRNA 2'-O-methyltransferase fibrillarin (Q9HE26)
- Rattus norvegicus (Rat): Fbl, rRNA 2'-O-methyltransferase fibrillarin (P22509; by similarity)
- Schizosaccharomyces pombe (strain 972 / ATCC 24843) (Fission yeast): fib1, rRNA 2'-O-methyltransferase fibrillarin (P35551)
- Tetrahymena thermophila: FIB, rRNA 2'-O-methyltransferase fibrillarin (Q27200)
- Xenopus laevis (African clawed frog): fbl, rRNA 2'-O-methyltransferase fibrillarin (P22232; by similarity)

Literature: PMID:24352239, PMID:26594224
